Ran-binding protein 17 (gene RANBP17, UniProt Q9H2T7, HMDBP08533, locus 5q34)

Organism: Homo sapiens
Location: Nucleus; Nucleus; Cytoplasm; nuclear pore complex
General function: Involved in binding
Specific function: May function as a nuclear transport receptor
Domains: IBN_N (PF03810)

Associated metabolites:
Guanosine triphosphate

Gene Ontology:
Function: transporter activity; substrate-specific transporter activity; protein transporter activity; binding
Process: transport; intracellular protein transport; protein transport; establishment of localization

References:
PMID 14702039, PMID 11071879, PMID 11024021